Operon: ilvY
Species: Escherichia coli K-12 MG1655
Database: RegulonDB 14.5
Location: 3956927-3957820, reverse strand
Promoter sequences: the transcription start is the capital letter

Genes in order:
1. ilvY (b3773): DNA-binding transcriptional dual regulator IlvY

Transcription units:
- ilvY, from promoter ilvYp2 (sigma38), start -47 from ilvY, sequence gtttgcgagattgaattcactatatgacaggaaatttattgcggaaattgatatattcacAacgtcacattgcaatttttg; repressed by IlvY; ends at a mapped terminator. Unrated evidence, PMID 2167922, 2642900, 3003115, 9556617, 32571968, 3062177.
- ilvY, from promoter ilvYp1 (sigma70), start -47 from ilvY, sequence gtttgcgagattgaattcactatatgacaggaaatttattgcggaaattgatatattcacAacgtcacattgcaatttttg; repressed by IlvY; ends at a mapped terminator. Unrated evidence, PMID 2167922, 2642900, 3003115, 9556617, 32571968, 3062177.
